Pentose phosphate cycle

Organism: Theileria annulata Ankara
Source: Library of Apicomplexan Metabolic Pathways (LAMP)

Pentose phosphate cycle, also called as phosphogluconate pathway and hexose monophosphate shunt is important for three functions.
- To recycle the reducing equivalents such as NADPH for other reductive metabolic pathways (e.g. fatty acid biosynthesis, isoprenoids biosynthesis, nitrogen metabolism, shikimate biosynthesis etc).
- To produce ribose-5-phosphate for synthesis of PRPP, an essential substrate in pyrimidine biosynthesis.
- To synthesise erythrose 4-phosphate an essential substrate in shikimate biosynthesis. The end product of this pathway, chorismate is important for folate biosynthesis. It is also important for the biosynthesis of aromatic amino acids, a capability which is absent in all apicomplexans.
The pathway can be divided into two phases, oxidative phase and non-oxidative phase. The first three enzymes of the pathway form the oxidative phase, where NADPH is generated and ribulose-5-phosphate is produced. All the downstream enzymes form part of second non-oxidative phase, where ribose-5-phpshate and ultimately PRPP and erythrose 4-phosphate are generated. Complete pentose phosphate cycle is present in both Plasmodium falciparum and Toxoplasma gondii.
This pathway is required for the recycling of reducing equivalents in Theileria and Babesia and therefore the oxidative phase of this pathway is present. Theileria and Babesia synthesise pyrimidine de novo and therefore this pathway is required for the generation of PRPP. The shikimate biosynthetic pathway present in P. falciparum and T. gondii is absent in Theileria and Babesia and therefore the non-oxidative phase involved in the generation of erythrose 4-phosphate is absent.
>

Sources and fates of metabolites:
- substrate D-Glucose-6P, from Glycolysis
- product PRPP, used in Pyrimidine metabolism

Enzymes:
- 6-phosphogluconate dehydrogenase; EC Number: 1.1.1.44; Gene id: TA19350
- Bifunctional glucose-6P dehydrogenase/6-phosphoglucolactonase; EC Number: 1.1.1.49; 3.1.1.31; Gene id: TA05220
- Ribosephosphate pyrophosphokinase; EC Number: 2.7.6.1; Gene id: TA16730
- ADP-ribose diphosphatase; EC Number: 3.6.1.13; Gene id: TA10150
- Ribosephosphate isomerase; EC Number: 5.3.1.6; Gene id: TA18725
